systhane
Homo sapiens, Comparative Toxicogenomics Database, MeSH C446685

Systhane results in decreased expression of mRNA:
- FASLG, HTATIP2, ITGB5, MTA2 (PMID 25461557)
- MIR1246, MIR20B, MIR363, MIR574 (PMID 23159985)
- ARG1, CYP7A1, G6PC1 (PMID 32194361)

Systhane results in increased expression of mRNA:
- HPRT1, PLAU, RB1, TGFB1 (PMID 25461557)
- ANXA10, CYP1A1, S100P (PMID 32194361)
- CYP1A2 (PMID 19409404)

Systhane binds to protein:
- AR, ESR1 (PMID 15253041)

Systhane results in increased expression of protein:
- CYP1A1, S100P (PMID 32194361)

Systhane results in decreased expression of protein:
- CYP2C19, CYP7A1 (PMID 32194361)

Systhane results in decreased activity of protein:
- CYP51A1 (PMID 16989930)

Interactions in context:
- [systhane co-treated with N-(2,3-dichloro-4-hydroxyphenyl)-1-methylcyclohexanecarboxamide] results in decreased expression of COL18A1 mRNA (PMID 25461557)
- [systhane co-treated with N-(2,3-dichloro-4-hydroxyphenyl)-1-methylcyclohexanecarboxamide] results in decreased expression of ETS2 mRNA (PMID 25461557)
- [systhane co-treated with N-(2,3-dichloro-4-hydroxyphenyl)-1-methylcyclohexanecarboxamide] results in decreased expression of ITGB1 mRNA (PMID 25461557)
- KHDC1L gene SNP affects the susceptibility to systhane (PMID 25622337)
- [systhane co-treated with N-(2,3-dichloro-4-hydroxyphenyl)-1-methylcyclohexanecarboxamide] results in increased expression of PDGFA mRNA (PMID 25461557)
- [systhane co-treated with N-(2,3-dichloro-4-hydroxyphenyl)-1-methylcyclohexanecarboxamide] results in decreased expression of PDGFB mRNA (PMID 25461557)
- [systhane co-treated with N-(2,3-dichloro-4-hydroxyphenyl)-1-methylcyclohexanecarboxamide] affects the expression of RB1 mRNA (PMID 25461557)
- SCAPER gene SNP affects the susceptibility to systhane (PMID 25622337)
- systhane inhibits the reaction [Triiodothyronine results in increased activity of THRB protein] (PMID 28531659)

Effects on cell and tissue processes:
- systhane results in increased positive regulation of cell population proliferation, in MCF-7 Cells (PMID 28531659)
- systhane affects regulation of steroid biosynthetic process, in Adrenal Cortex, Cell Line, Tumor (PMID 26781511)
- systhane affects triglyceride metabolic process, in Liver, Cell Line, Tumor (PMID 32810590)
- [systhane affects triglyceride metabolic process] which results in increased abundance of Triglycerides, in Liver, Cell Line, Tumor (PMID 32810590)
